Cytoscape plugin was used to analyze within Balb/c up-regulated genes, genes interaction within the same pathway and across different pathways
Comparative analysis of resistant and susceptible macrophage gene expression response to Leishmania major parasite. Imen Rabhi, et al. BMC Genomics. 2013;14:723-723. PMC4007596, F2

Cytoscape plugin was used to analyze within Balb/c up-regulated genes, genes interaction within the same pathway and across different pathways. Orphan nodes were removed from the network to highlight the direct interactions between different genes.

Automatic matches of the figure's words to Homo sapiens gene names (unchecked): JUN, ALDOC, HTT, MAPK1
